Organism: Homo sapiens
Source: UniProt tissue, tissue

Members (3):
AQP2, BAMBI, SLC4A5

Category: Kidney medulla